L-arginine biosynthesis in Neisseria meningitidis serogroup B / serotype 15 (strain H44/76)

Class: Amino-acid biosynthesis

Sub-pathway: L-arginine from L-ornithine and carbamoyl phosphate
Step 1 of 3: Ornithine carbamoyltransferase, gene argF (NMBH4476_0658), UniProt E6N013, EC 2.1.3.3
  carbamoyl phosphate + L-ornithine = L-citrulline + phosphate + H(+) [RHEA:19513]
  Location: Cytoplasm
